ASB7
Organism: Homo sapiens
Identifier: Q9H672
Protein name: Ankyrin repeat and SOCS box protein 7

Regulation collected from pathway and interaction resources:
AR (Androgen receptor) regulates transcription of ASB7 [HTRIdb; PMID 20610535]
Binding partners, no direction known: CCDC136 [HINT, IntAct; PMID 33961781, 25416956]; CUL5 [HINT, IntAct, SPIKE; PMID 16325183, 33961781]; HIF1AN [HINT, HuRI; PMID 33961781]; HMBOX1 [HINT, HuRI, IntAct; PMID 33961781, 25416956]; RNF7 [HINT, IntAct, SPIKE; PMID 16325183, 33961781]; ZFAND2B [HINT, HuRI; PMID 33961781]

Intercellular roles and location: intracellular